A pathway in Bos taurus.

Interactions:
- Lidocaine => monoethyl glycinexylidide (catalysed by CYP3A4, CYP1A2; PMID 14749694, 10608481, 16918719)
- Lidocaine => 2,6-xylidine
- Lidocaine -> 3-hydroxylidocaine (catalysed by CYP1A2, CYP3A4; PMID 10608481, 16918719)
- monoethyl glycinexylidide => 2,6-xylidine
- monoethyl glycinexylidide => glycinexylidide
- monoethyl glycinexylidide => 3-hydroxymonoethyl glycinexylidide
- 2,6-xylidine => 2-amino-3-methylbenzoate
- 2,6-xylidine => 4-hydroxy- 2,6-dimethylaniline
- glycinexylidide => 2,6-xylidine
- 3-hydroxylidocaine => 3-hydroxymonoethyl glycinexylidide

Genes and proteins (2): CYP3A4, CYP1A2

Metabolites: 2,6-xylidine, 3-hydroxymonoethyl glycinexylidide, glycinexylidide, Lidocaine, 2-amino-3-methylbenzoate, monoethyl glycinexylidide, 3-hydroxylidocaine, 4-hydroxy- 2,6-dimethylaniline

Pathway name: Lidocaine metabolism
Bos taurus pathway, WikiPathways WP3254
This pathway was inferred from Homo sapiens pathway WP2646 with a 100.0% conversion rate.
Classified as: phase I biotransformation pathway via cytochrome P450; lidocaine drug pathway; drug pathway; xenobiotic metabolic pathway

Lidocaine is primarily metabolized by CYP1A2 but minor involvement of CYP3A4 is observed too. Lidocaine, also known as xylocaine and lignocaine is a medication used to numb tissue in a specific area.

Based on KEGG pathway http://www.genome.jp/kegg-bin/show_pathway?hsa00982.

References:
- Orlando R et al. (2004) Cytochrome P450 1A2 is a major determinant of lidocaine metabolism in vivo: effects of liver function. Clin Pharmacol Ther. PMID 14749694
- Wang JS et al. (1999) Fluvoxamine is a more potent inhibitor of lidocaine metabolism than ketoconazole and erythromycin in vitro. Pharmacol Toxicol. PMID 10608481
- Isohanni MH et al. (2006) Effect of fluvoxamine and erythromycin on the pharmacokinetics of oral lidocaine. Basic Clin Pharmacol Toxicol. PMID 16918719